Organism: Homo sapiens
Source: MitoCarta3.0 (Rath et al. 2021, PMID:33174596)

Members (5):
- AGXT (alanine--glyoxylate aminotransferase): (matrix)
- SDSL
- SFXN1 (sideroflexin 1): (inner membrane)
- SFXN3 (sideroflexin 3): (inner membrane)
- SHMT2: (matrix)

Mitochondrial pathway: Serine metabolism
Parent terms: is a Amino acid metabolism
